Organism: Homo sapiens

Regulation collected from pathway and interaction resources:
- Signalling regulators without a cited paper, each activates [this gene product]: PRKCQ [Wang]
- AR (Androgen receptor) regulates transcription of [this gene product] [HTRIdb; PMID 20610535]
- MYCN (N-myc proto-oncogene protein) induces transcription of [this gene product] [HTRI, HTRIdb, DoRothEA confidence D; PMID 16093321]
- Binding partners, no direction known: NHERF1 [HPRD, LMPID; PMID 14531806, 25348485]; PDZK1 [HINT, HPRD, LMPID, Lit-BM-17, SPIKE; PMID 14531806, 25348485, 16189514]; PRKAR1A [HINT, HPRD, Lit-BM-17, SPIKE; PMID 9326583, 16189514]; PRKAR2A [HPRD, SPIKE; PMID 9326583, 16189514]; PRKAR2B [HINT, HPRD; PMID 26871637, 9326583]

Intercellular roles and location: intracellular

Target: AKAP10
Identifier: O43572
Protein name: A-kinase anchor protein 10, mitochondrial